# conserved hypothetical protein (PA3892)

Organism: Pseudomonas aeruginosa PAO1
Location: Cytoplasmic Membrane
General function: transmembrane transport

## Gene Ontology
Component: membrane
Process: transmembrane transport